probable biotin carboxylase subunit of a transcarboxylase (PA5436)

Organism: Pseudomonas aeruginosa PAO1
Location: Cytoplasmic
General function: metabolic process
Specific function: biotin carboxylase activity, metal ion binding, ligase activity, ATP binding, catalytic activity